Pathway figure: Signaling pathways leading to signal transducer and activator of transcription 3 (STAT3) activation
Paper: Targeting the JAK2/STAT3 Pathway—Can We Compare It to the Two Faces of the God Janus?. Anna Jaśkiewicz, et al. Int J Mol Sci. 2020 Nov;21(21):8261. PMC7663396, F1
Text mining of the figure suggests these Homo sapiens genes: EGFR, JAK1, SRC, MTOR

Caption: Schematic representation of the signaling pathways leading to signal transducer and activator of transcription 3 (STAT3) activation. Increased levels (indicated by red arrows) of IL-6, IL-10, IL-11, VEGF, EGFR, TGF-β, JAK, Abl, or Src lead to an increase in the rate of phosphorylated form of STAT3 protein (marked with P)-P-STAT3. Moreover, increasing the intracellular JAK level activates the mTOR pathway, which can increase the level of STAT3 dimerization both in the cytoplasm and in the nucleus. Upregulated pSTAT3 levels can lead to increased expression of genes encoding anti-apoptotic proteins, cell cycle regulators, or angiogenic factors. All of this, as a consequence, can induce the formation of neoplastic cells [,,,].
